Curated chemical-gene interactions, Comparative Toxicogenomics Database (part 4 of 10)
Organism: Homo sapiens

- [6-hydroxy-5-((p- sulfophenyl)azo)-2-naphthalenesulfonic acid disodium salt co-treated with the compound co-treated with Deoxycholic Acid co-treated with Chenodeoxycholic Acid co-treated with Glycodeoxycholic Acid co-treated with Glycocholic Acid] results in decreased expression of CYP7A1 mRNA (PMID 34589561)
- [Acetaminophen co-treated with the compound co-treated with Deoxycholic Acid co-treated with Chenodeoxycholic Acid co-treated with Glycodeoxycholic Acid co-treated with Glycocholic Acid] results in decreased expression of CYP7A1 mRNA (PMID 34589561)
- [Atazanavir Sulfate co-treated with the compound co-treated with Deoxycholic Acid co-treated with Chenodeoxycholic Acid co-treated with Glycodeoxycholic Acid co-treated with Glycocholic Acid] results in decreased expression of CYP7A1 mRNA (PMID 32152650)
- [Cyclosporine co-treated with the compound co-treated with Deoxycholic Acid co-treated with Chenodeoxycholic Acid co-treated with Glycodeoxycholic Acid co-treated with Glycocholic Acid] results in decreased expression of CYP7A1 mRNA (PMID 32152650)
- [the compound co-treated with Chenodeoxycholic Acid co-treated with Deoxycholic Acid co-treated with Glycodeoxycholic Acid co-treated with Glycocholic Acid] results in decreased expression of CYP7A1 mRNA (PMID 32152650)
- [the compound co-treated with Deoxycholic Acid co-treated with Chenodeoxycholic Acid co-treated with Glycodeoxycholic Acid co-treated with Glycocholic Acid co-treated with 6-hydroxy-5-((p- sulfophenyl)azo)-2-naphthalenesulfonic acid disodium salt] results in decreased expression of CYP7A1 mRNA (PMID 33819548)
- [the compound co-treated with Deoxycholic Acid co-treated with Chenodeoxycholic Acid co-treated with Glycodeoxycholic Acid co-treated with Glycocholic Acid co-treated with Acetaminophen] results in decreased expression of CYP7A1 mRNA (PMID 33819548)
- [the compound co-treated with Deoxycholic Acid co-treated with Chenodeoxycholic Acid co-treated with Glycodeoxycholic Acid co-treated with Glycocholic Acid co-treated with Tartrazine] results in decreased expression of CYP7A1 mRNA (PMID 33819548)
- [the compound co-treated with Deoxycholic Acid co-treated with Chenodeoxycholic Acid co-treated with Glycodeoxycholic Acid co-treated with Glycocholic Acid co-treated with Triclosan] results in decreased expression of CYP7A1 mRNA (PMID 33819548)
- [the compound co-treated with Deoxycholic Acid co-treated with Chenodeoxycholic Acid co-treated with Glycodeoxycholic Acid co-treated with Glycocholic Acid] results in decreased expression of CYP7A1 mRNA (PMID 33819548, 34589561)
- [nefazodone co-treated with the compound co-treated with Deoxycholic Acid co-treated with Chenodeoxycholic Acid co-treated with Glycodeoxycholic Acid co-treated with Glycocholic Acid] results in decreased expression of CYP7A1 mRNA (PMID 32152650)
- [Tartrazine co-treated with the compound co-treated with Deoxycholic Acid co-treated with Chenodeoxycholic Acid co-treated with Glycodeoxycholic Acid co-treated with Glycocholic Acid] results in decreased expression of CYP7A1 mRNA (PMID 34589561)
- [Triclosan co-treated with the compound co-treated with Deoxycholic Acid co-treated with Chenodeoxycholic Acid co-treated with Glycodeoxycholic Acid co-treated with Glycocholic Acid] results in decreased expression of CYP7A1 mRNA (PMID 34589561)
- [the compound co-treated with Deoxycholic Acid co-treated with Chenodeoxycholic Acid co-treated with Glycodeoxycholic Acid co-treated with Glycocholic Acid co-treated with 6-hydroxy-5-((p- sulfophenyl)azo)-2-naphthalenesulfonic acid disodium salt] results in decreased expression of CYP7B1 mRNA (PMID 33819548)
- [the compound co-treated with Deoxycholic Acid co-treated with Chenodeoxycholic Acid co-treated with Glycodeoxycholic Acid co-treated with Glycocholic Acid co-treated with Acetaminophen] results in decreased expression of CYP7B1 mRNA (PMID 33819548)
- [the compound co-treated with Deoxycholic Acid co-treated with Chenodeoxycholic Acid co-treated with Glycodeoxycholic Acid co-treated with Glycocholic Acid co-treated with Atazanavir Sulfate] results in decreased expression of CYP7B1 mRNA (PMID 33819548)
- [the compound co-treated with Deoxycholic Acid co-treated with Chenodeoxycholic Acid co-treated with Glycodeoxycholic Acid co-treated with Glycocholic Acid co-treated with Cyclosporine] results in decreased expression of CYP7B1 mRNA (PMID 33819548)
- [the compound co-treated with Deoxycholic Acid co-treated with Chenodeoxycholic Acid co-treated with Glycodeoxycholic Acid co-treated with Glycocholic Acid co-treated with nefazodone] results in decreased expression of CYP7B1 mRNA (PMID 33819548)
- [the compound co-treated with Deoxycholic Acid co-treated with Chenodeoxycholic Acid co-treated with Glycodeoxycholic Acid co-treated with Glycocholic Acid co-treated with Tartrazine] results in decreased expression of CYP7B1 mRNA (PMID 33819548)
- [the compound co-treated with Deoxycholic Acid co-treated with Chenodeoxycholic Acid co-treated with Glycodeoxycholic Acid co-treated with Glycocholic Acid co-treated with 6-hydroxy-5-((p- sulfophenyl)azo)-2-naphthalenesulfonic acid disodium salt] results in decreased expression of CYP8B1 mRNA (PMID 33819548)
- [the compound co-treated with Deoxycholic Acid co-treated with Chenodeoxycholic Acid co-treated with Glycodeoxycholic Acid co-treated with Glycocholic Acid co-treated with Acetaminophen] results in decreased expression of CYP8B1 mRNA (PMID 33819548)
- [the compound co-treated with Deoxycholic Acid co-treated with Chenodeoxycholic Acid co-treated with Glycodeoxycholic Acid co-treated with Glycocholic Acid co-treated with Atazanavir Sulfate] results in decreased expression of CYP8B1 mRNA (PMID 33819548)
- [the compound co-treated with Deoxycholic Acid co-treated with Chenodeoxycholic Acid co-treated with Glycodeoxycholic Acid co-treated with Glycocholic Acid co-treated with Cyclosporine] results in decreased expression of CYP8B1 mRNA (PMID 33819548)
- [the compound co-treated with Deoxycholic Acid co-treated with Chenodeoxycholic Acid co-treated with Glycodeoxycholic Acid co-treated with Glycocholic Acid co-treated with nefazodone] results in decreased expression of CYP8B1 mRNA (PMID 33819548)
- [the compound co-treated with Deoxycholic Acid co-treated with Chenodeoxycholic Acid co-treated with Glycodeoxycholic Acid co-treated with Glycocholic Acid co-treated with Tartrazine] results in decreased expression of CYP8B1 mRNA (PMID 33819548)
- [the compound co-treated with Deoxycholic Acid co-treated with Chenodeoxycholic Acid co-treated with Glycodeoxycholic Acid co-treated with Glycocholic Acid] results in decreased expression of CYP8B1 mRNA (PMID 33819548)
- [6-hydroxy-5-((p- sulfophenyl)azo)-2-naphthalenesulfonic acid disodium salt co-treated with the compound co-treated with Deoxycholic Acid co-treated with Chenodeoxycholic Acid co-treated with Glycodeoxycholic Acid co-treated with Glycocholic Acid] results in increased expression of DCLK1 mRNA (PMID 34589561)
- [6-hydroxy-5-((p- sulfophenyl)azo)-2-naphthalenesulfonic acid disodium salt co-treated with the compound co-treated with Deoxycholic Acid co-treated with Chenodeoxycholic Acid co-treated with Glycodeoxycholic Acid co-treated with Glycocholic Acid] results in decreased expression of DCN mRNA (PMID 34589561)
- [Acetaminophen co-treated with the compound co-treated with Deoxycholic Acid co-treated with Chenodeoxycholic Acid co-treated with Glycodeoxycholic Acid co-treated with Glycocholic Acid] results in increased expression of DDIT3 mRNA (PMID 34589561)
- [Atazanavir Sulfate co-treated with the compound co-treated with Deoxycholic Acid co-treated with Chenodeoxycholic Acid co-treated with Glycodeoxycholic Acid co-treated with Glycocholic Acid] results in increased expression of DDIT3 mRNA (PMID 32152650)
- [Cyclosporine co-treated with the compound co-treated with Deoxycholic Acid co-treated with Chenodeoxycholic Acid co-treated with Glycodeoxycholic Acid co-treated with Glycocholic Acid] results in increased expression of DDIT3 mRNA (PMID 32152650)
- [nefazodone co-treated with the compound co-treated with Deoxycholic Acid co-treated with Chenodeoxycholic Acid co-treated with Glycodeoxycholic Acid co-treated with Glycocholic Acid] results in increased expression of DDIT3 mRNA (PMID 32152650)
- [the compound co-treated with Deoxycholic Acid co-treated with Chenodeoxycholic Acid co-treated with Glycodeoxycholic Acid co-treated with Glycocholic Acid] results in increased expression of DHRS9 mRNA (PMID 34589561)
- [Triclosan co-treated with the compound co-treated with Deoxycholic Acid co-treated with Chenodeoxycholic Acid co-treated with Glycodeoxycholic Acid co-treated with Glycocholic Acid] results in increased expression of DHRS9 mRNA (PMID 34589561)
- [6-hydroxy-5-((p- sulfophenyl)azo)-2-naphthalenesulfonic acid disodium salt co-treated with the compound co-treated with Deoxycholic Acid co-treated with Chenodeoxycholic Acid co-treated with Glycodeoxycholic Acid co-treated with Glycocholic Acid] results in decreased expression of DLGAP5 mRNA (PMID 34589561)
- [Cyclosporine co-treated with the compound co-treated with Deoxycholic Acid co-treated with Chenodeoxycholic Acid co-treated with Glycodeoxycholic Acid co-treated with Glycocholic Acid] results in increased expression of DNAJB1 mRNA (PMID 32152650)
- [nefazodone co-treated with the compound co-treated with Deoxycholic Acid co-treated with Chenodeoxycholic Acid co-treated with Glycodeoxycholic Acid co-treated with Glycocholic Acid] results in increased expression of DNAJB1 mRNA (PMID 32152650)
- [Cyclosporine co-treated with the compound co-treated with Deoxycholic Acid co-treated with Chenodeoxycholic Acid co-treated with Glycodeoxycholic Acid co-treated with Glycocholic Acid] results in increased expression of DNAJB11 mRNA (PMID 32152650)
- [nefazodone co-treated with the compound co-treated with Deoxycholic Acid co-treated with Chenodeoxycholic Acid co-treated with Glycodeoxycholic Acid co-treated with Glycocholic Acid] results in increased expression of DNAJB11 mRNA (PMID 32152650)
- [Cyclosporine co-treated with the compound co-treated with Deoxycholic Acid co-treated with Chenodeoxycholic Acid co-treated with Glycodeoxycholic Acid co-treated with Glycocholic Acid] results in increased expression of DNAJB6 mRNA (PMID 32152650)
- [Cyclosporine co-treated with the compound co-treated with Deoxycholic Acid co-treated with Chenodeoxycholic Acid co-treated with Glycodeoxycholic Acid co-treated with Glycocholic Acid] results in increased expression of DNAJB9 mRNA (PMID 32152650)
- [the compound co-treated with Deoxycholic Acid co-treated with Chenodeoxycholic Acid co-treated with Glycodeoxycholic Acid co-treated with Glycocholic Acid co-treated with Acetaminophen] results in increased expression of DNAJB9 mRNA (PMID 33819548)
- [the compound co-treated with Deoxycholic Acid co-treated with Chenodeoxycholic Acid co-treated with Glycodeoxycholic Acid co-treated with Glycocholic Acid co-treated with Atazanavir Sulfate] results in increased expression of DNAJB9 mRNA (PMID 33819548)
- [the compound co-treated with Deoxycholic Acid co-treated with Chenodeoxycholic Acid co-treated with Glycodeoxycholic Acid co-treated with Glycocholic Acid co-treated with Cyclosporine] results in increased expression of DNAJB9 mRNA (PMID 33819548)
- [the compound co-treated with Deoxycholic Acid co-treated with Chenodeoxycholic Acid co-treated with Glycodeoxycholic Acid co-treated with Glycocholic Acid co-treated with nefazodone] results in increased expression of DNAJB9 mRNA (PMID 33819548)
- [the compound co-treated with Deoxycholic Acid co-treated with Chenodeoxycholic Acid co-treated with Glycodeoxycholic Acid co-treated with Glycocholic Acid co-treated with Tartrazine] results in decreased expression of DNAJB9 mRNA (PMID 33819548)
- [nefazodone co-treated with the compound co-treated with Deoxycholic Acid co-treated with Chenodeoxycholic Acid co-treated with Glycodeoxycholic Acid co-treated with Glycocholic Acid] results in increased expression of DNAJB9 mRNA (PMID 32152650)
- [Cyclosporine co-treated with the compound co-treated with Deoxycholic Acid co-treated with Chenodeoxycholic Acid co-treated with Glycodeoxycholic Acid co-treated with Glycocholic Acid] results in increased expression of DNAJC1 mRNA (PMID 32152650)
- [nefazodone co-treated with the compound co-treated with Deoxycholic Acid co-treated with Chenodeoxycholic Acid co-treated with Glycodeoxycholic Acid co-treated with Glycocholic Acid] results in increased expression of DNAJC1 mRNA (PMID 32152650)
- [Atazanavir Sulfate co-treated with the compound co-treated with Deoxycholic Acid co-treated with Chenodeoxycholic Acid co-treated with Glycodeoxycholic Acid co-treated with Glycocholic Acid] results in increased expression of DNAJC10 mRNA (PMID 32152650)
- [Cyclosporine co-treated with the compound co-treated with Deoxycholic Acid co-treated with Chenodeoxycholic Acid co-treated with Glycodeoxycholic Acid co-treated with Glycocholic Acid] results in increased expression of DNAJC10 mRNA (PMID 32152650)
- [the compound co-treated with Deoxycholic Acid co-treated with Chenodeoxycholic Acid co-treated with Glycodeoxycholic Acid co-treated with Glycocholic Acid co-treated with 6-hydroxy-5-((p- sulfophenyl)azo)-2-naphthalenesulfonic acid disodium salt] results in decreased expression of DNAJC10 mRNA (PMID 33819548)
- [the compound co-treated with Deoxycholic Acid co-treated with Chenodeoxycholic Acid co-treated with Glycodeoxycholic Acid co-treated with Glycocholic Acid co-treated with Acetaminophen] results in increased expression of DNAJC10 mRNA (PMID 33819548)
- [the compound co-treated with Deoxycholic Acid co-treated with Chenodeoxycholic Acid co-treated with Glycodeoxycholic Acid co-treated with Glycocholic Acid co-treated with Tartrazine] results in increased expression of DNAJC10 mRNA (PMID 33819548)
- [the compound co-treated with Deoxycholic Acid co-treated with Chenodeoxycholic Acid co-treated with Glycodeoxycholic Acid co-treated with Glycocholic Acid co-treated with Triclosan] results in increased expression of DNAJC10 mRNA (PMID 33819548)
- [nefazodone co-treated with the compound co-treated with Deoxycholic Acid co-treated with Chenodeoxycholic Acid co-treated with Glycodeoxycholic Acid co-treated with Glycocholic Acid] results in increased expression of DNAJC10 mRNA (PMID 32152650)
- [the compound co-treated with Deoxycholic Acid co-treated with Chenodeoxycholic Acid co-treated with Glycodeoxycholic Acid co-treated with Glycocholic Acid co-treated with Atazanavir Sulfate] results in increased expression of DNAJC12 mRNA (PMID 33819548)
- [the compound co-treated with Deoxycholic Acid co-treated with Chenodeoxycholic Acid co-treated with Glycodeoxycholic Acid co-treated with Glycocholic Acid co-treated with Cyclosporine] results in increased expression of DNAJC12 mRNA (PMID 33819548)
- [the compound co-treated with Deoxycholic Acid co-treated with Chenodeoxycholic Acid co-treated with Glycodeoxycholic Acid co-treated with Glycocholic Acid co-treated with nefazodone] results in increased expression of DNAJC12 mRNA (PMID 33819548)
- [Cyclosporine co-treated with the compound co-treated with Deoxycholic Acid co-treated with Chenodeoxycholic Acid co-treated with Glycodeoxycholic Acid co-treated with Glycocholic Acid] results in increased expression of DNAJC16 mRNA (PMID 32152650)
- [Cyclosporine co-treated with the compound co-treated with Deoxycholic Acid co-treated with Chenodeoxycholic Acid co-treated with Glycodeoxycholic Acid co-treated with Glycocholic Acid] results in increased expression of DNAJC18 mRNA (PMID 32152650)
- [the compound co-treated with Deoxycholic Acid co-treated with Chenodeoxycholic Acid co-treated with Glycodeoxycholic Acid co-treated with Glycocholic Acid co-treated with 6-hydroxy-5-((p- sulfophenyl)azo)-2-naphthalenesulfonic acid disodium salt] results in decreased expression of DNAJC18 mRNA (PMID 33819548)
- [the compound co-treated with Deoxycholic Acid co-treated with Chenodeoxycholic Acid co-treated with Glycodeoxycholic Acid co-treated with Glycocholic Acid co-treated with Tartrazine] results in increased expression of DNAJC18 mRNA (PMID 33819548)
- [nefazodone co-treated with the compound co-treated with Deoxycholic Acid co-treated with Chenodeoxycholic Acid co-treated with Glycodeoxycholic Acid co-treated with Glycocholic Acid] results in increased expression of DNAJC18 mRNA (PMID 32152650)
- [Cyclosporine co-treated with the compound co-treated with Deoxycholic Acid co-treated with Chenodeoxycholic Acid co-treated with Glycodeoxycholic Acid co-treated with Glycocholic Acid] results in decreased expression of DNAJC19 mRNA (PMID 32152650)
- [nefazodone co-treated with the compound co-treated with Deoxycholic Acid co-treated with Chenodeoxycholic Acid co-treated with Glycodeoxycholic Acid co-treated with Glycocholic Acid] results in decreased expression of DNAJC19 mRNA (PMID 32152650)
- [Cyclosporine co-treated with the compound co-treated with Deoxycholic Acid co-treated with Chenodeoxycholic Acid co-treated with Glycodeoxycholic Acid co-treated with Glycocholic Acid] results in increased expression of DNAJC21 mRNA (PMID 32152650)
- [nefazodone co-treated with the compound co-treated with Deoxycholic Acid co-treated with Chenodeoxycholic Acid co-treated with Glycodeoxycholic Acid co-treated with Glycocholic Acid] results in decreased expression of DNAJC21 mRNA (PMID 32152650)
- [Cyclosporine co-treated with the compound co-treated with Deoxycholic Acid co-treated with Chenodeoxycholic Acid co-treated with Glycodeoxycholic Acid co-treated with Glycocholic Acid] results in increased expression of DNAJC3 mRNA (PMID 32152650)
- [nefazodone co-treated with the compound co-treated with Deoxycholic Acid co-treated with Chenodeoxycholic Acid co-treated with Glycodeoxycholic Acid co-treated with Glycocholic Acid] results in increased expression of DNAJC3 mRNA (PMID 32152650)
- [Cyclosporine co-treated with the compound co-treated with Deoxycholic Acid co-treated with Chenodeoxycholic Acid co-treated with Glycodeoxycholic Acid co-treated with Glycocholic Acid] results in increased expression of DNAJC6 mRNA (PMID 32152650)
- [nefazodone co-treated with the compound co-treated with Deoxycholic Acid co-treated with Chenodeoxycholic Acid co-treated with Glycodeoxycholic Acid co-treated with Glycocholic Acid] results in increased expression of DNAJC6 mRNA (PMID 32152650)
- [Cyclosporine co-treated with the compound co-treated with Deoxycholic Acid co-treated with Chenodeoxycholic Acid co-treated with Glycodeoxycholic Acid co-treated with Glycocholic Acid] results in decreased expression of DNAJC9 mRNA (PMID 32152650)
- [the compound co-treated with Deoxycholic Acid co-treated with Chenodeoxycholic Acid co-treated with Glycodeoxycholic Acid co-treated with Glycocholic Acid co-treated with 6-hydroxy-5-((p- sulfophenyl)azo)-2-naphthalenesulfonic acid disodium salt] results in increased expression of DNAJC9 mRNA (PMID 33819548)
- [the compound co-treated with Deoxycholic Acid co-treated with Chenodeoxycholic Acid co-treated with Glycodeoxycholic Acid co-treated with Glycocholic Acid co-treated with Tartrazine] results in decreased expression of DNAJC9 mRNA (PMID 33819548)
- [Tartrazine co-treated with the compound co-treated with Deoxycholic Acid co-treated with Chenodeoxycholic Acid co-treated with Glycodeoxycholic Acid co-treated with Glycocholic Acid] results in increased expression of DNER mRNA (PMID 34589561)
- [6-hydroxy-5-((p- sulfophenyl)azo)-2-naphthalenesulfonic acid disodium salt co-treated with the compound co-treated with Deoxycholic Acid co-treated with Chenodeoxycholic Acid co-treated with Glycodeoxycholic Acid co-treated with Glycocholic Acid] results in decreased expression of DPT mRNA (PMID 34589561)
- [Tartrazine co-treated with the compound co-treated with Deoxycholic Acid co-treated with Chenodeoxycholic Acid co-treated with Glycodeoxycholic Acid co-treated with Glycocholic Acid] results in increased expression of EBI3 mRNA (PMID 34589561)
- [6-hydroxy-5-((p- sulfophenyl)azo)-2-naphthalenesulfonic acid disodium salt co-treated with the compound co-treated with Deoxycholic Acid co-treated with Chenodeoxycholic Acid co-treated with Glycodeoxycholic Acid co-treated with Glycocholic Acid] results in decreased expression of EGR2 mRNA (PMID 34589561)
- [the compound co-treated with Deoxycholic Acid co-treated with Chenodeoxycholic Acid co-treated with Glycodeoxycholic Acid co-treated with Glycocholic Acid co-treated with 6-hydroxy-5-((p- sulfophenyl)azo)-2-naphthalenesulfonic acid disodium salt] results in increased expression of EIF2AK3 mRNA (PMID 33819548)
- [the compound co-treated with Deoxycholic Acid co-treated with Chenodeoxycholic Acid co-treated with Glycodeoxycholic Acid co-treated with Glycocholic Acid co-treated with Tartrazine] results in increased expression of EIF2AK3 mRNA (PMID 33819548)
- [Cyclosporine co-treated with the compound co-treated with Deoxycholic Acid co-treated with Chenodeoxycholic Acid co-treated with Glycodeoxycholic Acid co-treated with Glycocholic Acid] results in decreased expression of ENC1 mRNA (PMID 32152650)
- [nefazodone co-treated with the compound co-treated with Deoxycholic Acid co-treated with Chenodeoxycholic Acid co-treated with Glycodeoxycholic Acid co-treated with Glycocholic Acid] results in decreased expression of ENC1 mRNA (PMID 32152650)
- [Atazanavir Sulfate co-treated with the compound co-treated with Deoxycholic Acid co-treated with Chenodeoxycholic Acid co-treated with Glycodeoxycholic Acid co-treated with Glycocholic Acid] results in decreased expression of EPHX1 mRNA (PMID 32152650)
- [Cyclosporine co-treated with the compound co-treated with Deoxycholic Acid co-treated with Chenodeoxycholic Acid co-treated with Glycodeoxycholic Acid co-treated with Glycocholic Acid] results in decreased expression of EPHX1 mRNA (PMID 32152650)
- [nefazodone co-treated with the compound co-treated with Deoxycholic Acid co-treated with Chenodeoxycholic Acid co-treated with Glycodeoxycholic Acid co-treated with Glycocholic Acid] results in decreased expression of EPHX1 mRNA (PMID 32152650)
- [Triclosan co-treated with the compound co-treated with Deoxycholic Acid co-treated with Chenodeoxycholic Acid co-treated with Glycodeoxycholic Acid co-treated with Glycocholic Acid] results in increased expression of EPSTI1 mRNA (PMID 34589561)
- [the compound co-treated with Deoxycholic Acid co-treated with Chenodeoxycholic Acid co-treated with Glycodeoxycholic Acid co-treated with Glycocholic Acid] results in decreased expression of ETNPPL mRNA (PMID 34589561)
- [Triclosan co-treated with the compound co-treated with Deoxycholic Acid co-treated with Chenodeoxycholic Acid co-treated with Glycodeoxycholic Acid co-treated with Glycocholic Acid] results in decreased expression of ETNPPL mRNA (PMID 34589561)
- [Tartrazine co-treated with the compound co-treated with Deoxycholic Acid co-treated with Chenodeoxycholic Acid co-treated with Glycodeoxycholic Acid co-treated with Glycocholic Acid] results in increased expression of EVI2B mRNA (PMID 34589561)
- [Tartrazine co-treated with the compound co-treated with Deoxycholic Acid co-treated with Chenodeoxycholic Acid co-treated with Glycodeoxycholic Acid co-treated with Glycocholic Acid] results in decreased expression of F13B mRNA (PMID 34589561)
- [Tartrazine co-treated with the compound co-treated with Deoxycholic Acid co-treated with Chenodeoxycholic Acid co-treated with Glycodeoxycholic Acid co-treated with Glycocholic Acid] results in decreased expression of F9 mRNA (PMID 34589561)
- [Acetaminophen co-treated with the compound co-treated with Deoxycholic Acid co-treated with Chenodeoxycholic Acid co-treated with Glycodeoxycholic Acid co-treated with Glycocholic Acid] results in decreased expression of FABP1 mRNA (PMID 34589561)
- [Tartrazine co-treated with the compound co-treated with Deoxycholic Acid co-treated with Chenodeoxycholic Acid co-treated with Glycodeoxycholic Acid co-treated with Glycocholic Acid] results in decreased expression of FABP1 mRNA (PMID 34589561)
- [the compound co-treated with Deoxycholic Acid co-treated with Chenodeoxycholic Acid co-treated with Glycodeoxycholic Acid co-treated with Glycocholic Acid] results in increased expression of FABP4 mRNA (PMID 34589561)
- [6-hydroxy-5-((p- sulfophenyl)azo)-2-naphthalenesulfonic acid disodium salt co-treated with the compound co-treated with Deoxycholic Acid co-treated with Chenodeoxycholic Acid co-treated with Glycodeoxycholic Acid co-treated with Glycocholic Acid] results in decreased expression of FAM111B mRNA (PMID 34589561)
- [the compound co-treated with Deoxycholic Acid co-treated with Chenodeoxycholic Acid co-treated with Glycodeoxycholic Acid co-treated with Glycocholic Acid] results in increased expression of FETUB mRNA (PMID 34589561)
- [Triclosan co-treated with the compound co-treated with Deoxycholic Acid co-treated with Chenodeoxycholic Acid co-treated with Glycodeoxycholic Acid co-treated with Glycocholic Acid] results in increased expression of FETUB mRNA (PMID 34589561)
- [Acetaminophen co-treated with the compound co-treated with Deoxycholic Acid co-treated with Chenodeoxycholic Acid co-treated with Glycodeoxycholic Acid co-treated with Glycocholic Acid] results in decreased expression of FGA mRNA (PMID 34589561)
- [6-hydroxy-5-((p- sulfophenyl)azo)-2-naphthalenesulfonic acid disodium salt co-treated with the compound co-treated with Deoxycholic Acid co-treated with Chenodeoxycholic Acid co-treated with Glycodeoxycholic Acid co-treated with Glycocholic Acid] results in increased expression of FHL1 mRNA (PMID 34589561)
- [Atazanavir Sulfate co-treated with the compound co-treated with Deoxycholic Acid co-treated with Chenodeoxycholic Acid co-treated with Glycodeoxycholic Acid co-treated with Glycocholic Acid] results in decreased expression of FKBP5 mRNA (PMID 32152650)
- [Cyclosporine co-treated with the compound co-treated with Deoxycholic Acid co-treated with Chenodeoxycholic Acid co-treated with Glycodeoxycholic Acid co-treated with Glycocholic Acid] results in decreased expression of FKBP5 mRNA (PMID 32152650)
- [nefazodone co-treated with the compound co-treated with Deoxycholic Acid co-treated with Chenodeoxycholic Acid co-treated with Glycodeoxycholic Acid co-treated with Glycocholic Acid] results in decreased expression of FKBP5 mRNA (PMID 32152650)
- [Cyclosporine co-treated with the compound co-treated with Deoxycholic Acid co-treated with Chenodeoxycholic Acid co-treated with Glycodeoxycholic Acid co-treated with Glycocholic Acid] results in decreased expression of FMO1 mRNA (PMID 32152650)
- [the compound co-treated with Deoxycholic Acid co-treated with Chenodeoxycholic Acid co-treated with Glycodeoxycholic Acid co-treated with Glycocholic Acid co-treated with 6-hydroxy-5-((p- sulfophenyl)azo)-2-naphthalenesulfonic acid disodium salt] results in decreased expression of FMO1 mRNA (PMID 33819548)
- [the compound co-treated with Deoxycholic Acid co-treated with Chenodeoxycholic Acid co-treated with Glycodeoxycholic Acid co-treated with Glycocholic Acid co-treated with Acetaminophen] results in decreased expression of FMO1 mRNA (PMID 33819548)
- [the compound co-treated with Deoxycholic Acid co-treated with Chenodeoxycholic Acid co-treated with Glycodeoxycholic Acid co-treated with Glycocholic Acid co-treated with Tartrazine] results in decreased expression of FMO1 mRNA (PMID 33819548)
- [the compound co-treated with Deoxycholic Acid co-treated with Chenodeoxycholic Acid co-treated with Glycodeoxycholic Acid co-treated with Glycocholic Acid co-treated with Triclosan] results in decreased expression of FMO1 mRNA (PMID 33819548)
- [the compound co-treated with Deoxycholic Acid co-treated with Chenodeoxycholic Acid co-treated with Glycodeoxycholic Acid co-treated with Glycocholic Acid] results in decreased expression of FMO1 mRNA (PMID 33819548)
- [nefazodone co-treated with the compound co-treated with Deoxycholic Acid co-treated with Chenodeoxycholic Acid co-treated with Glycodeoxycholic Acid co-treated with Glycocholic Acid] results in decreased expression of FMO1 mRNA (PMID 32152650)
- [the compound co-treated with Deoxycholic Acid co-treated with Chenodeoxycholic Acid co-treated with Glycodeoxycholic Acid co-treated with Glycocholic Acid] results in increased expression of FNDC5 mRNA (PMID 34589561)
- [Atazanavir Sulfate co-treated with the compound co-treated with Deoxycholic Acid co-treated with Chenodeoxycholic Acid co-treated with Glycodeoxycholic Acid co-treated with Glycocholic Acid] results in increased expression of FOSL1 mRNA (PMID 32152650)
- [Cyclosporine co-treated with the compound co-treated with Deoxycholic Acid co-treated with Chenodeoxycholic Acid co-treated with Glycodeoxycholic Acid co-treated with Glycocholic Acid] results in increased expression of FOSL1 mRNA (PMID 32152650)
- [nefazodone co-treated with the compound co-treated with Deoxycholic Acid co-treated with Chenodeoxycholic Acid co-treated with Glycodeoxycholic Acid co-treated with Glycocholic Acid] results in increased expression of FOSL1 mRNA (PMID 32152650)

Compound: Glycochenodeoxycholic Acid (MeSH D005999)
